Organism: Ajellomyces capsulatus (strain H143) (Darling's disease fungus) (Histoplasma capsulatum)

Member: Phosphatidylethanolamine N-methyltransferase, gene CHO2, UniProt C6H4B5, EC 2.1.1.17
  a 1,2-diacyl-sn-glycero-3-phosphoethanolamine + S-adenosyl-L-methionine = a 1,2-diacyl-sn-glycero-3-phospho-N-methylethanolamine + S-adenosyl-L-homocysteine + H(+) [RHEA:11164]
  Location: Endoplasmic reticulum membrane; Multi-pass membrane protein
  Evidence for the pathway: by sequence model

Pathway: phosphatidylcholine biosynthesis (phospholipid metabolism) in Ajellomyces capsulatus (strain H143) (Darling's disease fungus) (Histoplasma capsulatum).
